A drug

## Properties
* Formula: C27H34O3
* Exact mass: 406.2508
* Mol weight: 406.56

## Efficacy
* Replenisher (androgen), Androgen receptor agonist

## Targets
* NR3C4 (AR)

## Pathways of the targets
* Oocyte meiosis (hsa04114)

## Interactions
* Drug interaction

## Class
* Hormonal agent
* DG01590  Androgen receptor agonist
* DG02006  Testosterone

Name of this drug: Testosterone phenylacetate (USAN)
KEGG drug D06086

## Classification
* Anatomical Therapeutic Chemical (ATC) classification > G GENITO URINARY SYSTEM AND SEX HORMONES > G03 SEX HORMONES AND MODULATORS OF THE GENITAL SYSTEM > G03B ANDROGENS > G03BA 3-oxoandrosten (4) derivatives > G03BA03 Testosterone
* Drug groups > Hormonal agent > DG01590  Androgen receptor agonist > DG00460  Testosterone
* Drug groups > Hormonal agent > DG02006  Testosterone > DG00460  Testosterone
* Target-based classification of drugs > Nuclear receptors > Estrogen like receptors > 3-Ketosteroid receptor > NR3C4 (AR)

## Comment
* ATC code: G03BA03
* Chemical structure group: DG00460
* Product (DG00460): D00075<US> D00957<US> D00958<JP/US> D06087<US>

## Cross-references
* CAS: 5704-03-0
* PubChem: 47207744
* LigandBox: D06086
